A KEGG ortholog group

Reactions catalysed
  S-Adenosyl-L-methionine + (2R)-2-Hydroxy-4-(methylsulfanyl)butanoate <=> S-Adenosyl-L-homocysteine + (2R)-4-(Dimethylsulfaniumyl)-2-hydroxybutanoate (R12666)

Pathways
  Sulfur metabolism (map00920)
  Metabolic pathways (map01100)
  Microbial metabolism in diverse environments (map01120)

Functional classification
  Enzymes > 2. Transferases > 2.1  Transferring one-carbon groups > 2.1.1  Methyltransferases > 2.1.1.373  this ortholog

The ortholog described above: 2-hydroxy-4-(methylsulfanyl)butanoate S-methyltransferase
KEGG ortholog K24666
Symbol: dsyB
EC: 2.1.1.373

Cross-references
  COG: COG2226

References
  Curson AR et al. Dimethylsulfoniopropionate biosynthesis in marine bacteria and identification of the key gene in this process. Nat Microbiol 2:17009 (2017) PMID:28191900
